Integrative Analysis of Metabolome and Transcriptome Reveals the Mechanism of Flavonoid Biosynthesis in Lithocarpus polystachyus Rehd
Integrative Analysis of Metabolome and Transcriptome Reveals the Mechanism of Flavonoid Biosynthesis in Lithocarpus polystachyus Rehd. Duoduo Zhang, et al. ACS Omega. 2022 Jun 14;7(23):19437-19453. PMC9202069, F7

Flavonoid biosynthetic pathway of L. polystachyus and cluster heat map of the FPKM value of DEGs.
